Molecular targets and associated therapies to block three immunosuppressive checkpoints in a malignant brain tumor (glioma) model
Blocking Immunosuppressive Checkpoints for Glioma Therapy: The More the Merrier!. Maria G. Castro, et al. Clin Cancer Res. 2014 Oct 15;20(20):5147-5149. PMC4330468, F1

Molecular targets and associated therapies to block three immunosuppressive checkpoints in a malignant brain tumor (glioma) model. Glioma cells overexpress IDO to convert l-tryptophan to N′-formyl-kynurenine, the first step in the kynurenine metabolic pathway, which induces the accumulation of immunosuppressive Tregs in the tumor microenvironment. Therapy 1, the tryptophan analog, 1-MT, used as an IDO-specific competitive inhibitor. CD80 molecules on the surface of antigen-presenting cells (i.e., APC) interact with CTLA4 on the T-cell surface in the context of antigen-presenting MHC class I, inhibiting T-cell activation and decreasing proliferation, resulting in suppressed antitumor effector function. Therapy 2, anti-CTLA4 monoclonal antibodies bind to CTLA4, inhibiting its immunosuppressive signal, while promoting the interaction of CD80 with CD28, a T cell–activating receptor. Glioma cells express PDL1, which interacts with its cognate receptor PD1 on the T-cell surface to downregulate tumor lytic capacity and promote T-cell anergy in the context of tumor antigen-presenting MHC class I. Therapy 3, anti-PDL1 monoclonal antibodies bind to PDL1 on the surface of tumor cells to enable T cells to remain in an activated state characterized by high tumor lytic capacity and increased proliferation.

Possible Homo sapiens genes, matched automatically to the figure's text: CD80, CTLA4, APC, CD28
